Glutamine synthetase (PIG59, UniProt A8YXX4)

Organism: Homo sapiens
Cofactors: Biotin, Magnesium
EC: 6.3.1.2
Copies in the complex: 10

Function:
ATP + L-glutamate + NH(3) = ADP + phosphate + L-glutamine

Reactions catalysed:
Adenosine triphosphate + L-Glutamic acid + Ammonia => Adenosine diphosphate + Phosphate + L-Glutamine